Reaction: Monoacylglycerol-Chylomicron-Pool (MNXM1089013) [side 1] = Monoacylglycerol-Chylomicron-Pool (MNXM1089013) [side 2]
Mass and charge balanced. Transport between compartments.
Compounds:
- Monoacylglycerol-Chylomicron-Pool (MNXM1089013; biggM:M00503), C4H7O4*, charge 0, SMILES [*]C(=O)OCC(O)CO

The same reaction in each source database:
- BiGG: Monoacylglycerol-Chylomicron-Pool [model boundary] = Monoacylglycerol-Chylomicron-Pool [extracellular]

Names: EX M00503

Source identifiers: BiGG EX_M00503_e
MetaNetX MNXR156604
